Protein: POU5F1 (POU class 5 homeobox 1)
Species: Homo sapiens
Database: PhosphoSitePlus regulatory sites
Protein type: DNA-binding; Transcription factor
UniProt: Q01860

Modified sites with a known effect (13):
- S12 phosphorylation: LASDFAFsPPPGGGG | function: protein stabilization; molecular association, regulation | process: transcription, altered | protein binding: PIN1 (induced) | PMID 21296877
- S93 phosphorylation: PQGGLETsQPEGEAG | process: transcription, induced | PMID 33565603
- S111 phosphorylation: ESNSDGAsPEPCTVT | function: protein degradation; ubiquitination; intracellular localization; activity, inhibited | process: transcription, induced; transcription, altered | PMID 23024368; 33565603
- K123 sumoylation: TVTPGAVkLEKEKLE | function: protein degradation; protein stabilization; molecular association, regulation | process: cell differentiation, inhibited; carcinogenesis, induced; transcription, induced | other binding: DNA (induced) | PMID 17525163; 23002208
- K151 monomethylation: KELEQFAkLLKQKRI | domain Pou | function: molecular association, regulation | process: transcription, induced | protein binding: SOX2 (induced) | PMID 27369080
- K151 acetylation: KELEQFAkLLKQKRI | domain Pou | function: molecular association, regulation | process: transcription, induced | protein binding: SOX2 (induced) | PMID 27369080
- K156 monomethylation: FAKLLKQkRITLGYT | domain Pou | function: protein stabilization; molecular association, regulation | process: transcription, induced | protein binding: SOX2 (induced) | PMID 27369080
- K156 acetylation: FAKLLKQkRITLGYT | domain Pou | function: protein stabilization; molecular association, regulation | process: transcription, induced | protein binding: SOX2 (induced) | PMID 27369080
- K156 ubiquitylation: FAKLLKQkRITLGYT | domain Pou | function: protein stabilization; molecular association, regulation | process: transcription, induced | protein binding: SOX2 (induced) | PMID 27369080
- K222 methylation: ENLQEICkAETLVQA | function: protein degradation | process: cell differentiation, inhibited; transcription, inhibited | note: proteasome-independent degradation;   represses the transcription of PORE-motif-containing target genes in vivo  and the differentiation capacity of PSCs | PMID 33986438
- T235 phosphorylation: QARKRKRtSIENRVR | domain Homeodomain | function: molecular association, regulation | process: transcription, induced; transcription, inhibited | other binding: DNA (disrupted) | PMID 22474382; 38421873
- S236 phosphorylation: ARKRKRTsIENRVRG | domain Homeodomain | function: molecular association, regulation | process: carcinogenesis, inhibited; cell growth, inhibited; cell differentiation, induced; transcription, induced; transcription, inhibited | other binding: DNA (disrupted) | PMID 22474382; 32932964; 38421873
- K284 ubiquitylation: WFCNRRQkGKRSSSD | function: protein degradation | process: carcinogenesis, inhibited; transcription, inhibited | PMID 29511337
